Organism: Homo sapiens

Regulation collected from pathway and interaction resources:
1. Binding partners, no direction known: SCN3B [HuRI, IntAct; PMID 32296183]

Intercellular roles and location: intracellular, transmembrane

Target: TMPPE
Identifier: Q6ZT21
Protein name: Transmembrane protein with metallophosphoesterase domain